Glycolysis/Gluconeogenesis in Escherichia coli str. K-12 substr. MG1655
Subsystem of e_coli_core, a genome-scale metabolic model of Escherichia coli str. K-12 substr. MG1655. It holds 12 reactions and 21 genes.

- D-Glucose 6-phosphate ⇌ D-Fructose 6-phosphate in the cytosol. Glucose-6-phosphate isomerase (EC 5.3.1.9), encoded by pgi.
- ATP + D-Fructose 6-phosphate → H+ + ADP + D-Fructose 1,6-bisphosphate in the cytosol. Phosphofructokinase (EC 2.7.1.11), encoded by pfkA or pfkB.
- D-Fructose 1,6-bisphosphate ⇌ Dihydroxyacetone phosphate + Glyceraldehyde 3-phosphate in the cytosol. Fructose-bisphosphate aldolase (EC 4.1.2.13), encoded by fbaB or ydjI or fbaA.
- Dihydroxyacetone phosphate ⇌ Glyceraldehyde 3-phosphate in the cytosol. Triose-phosphate isomerase (EC 5.3.1.1), encoded by tpiA.
- NAD+ + Phosphate + Glyceraldehyde 3-phosphate ⇌ H+ + NADH + 3-Phospho-D-glyceroyl phosphate in the cytosol. Glyceraldehyde-3-phosphate dehydrogenase (EC 1.2.1.12, 1.2.1.59), encoded by gapA.
- 3-Phospho-D-glycerate + ATP ⇌ 3-Phospho-D-glyceroyl phosphate + ADP in the cytosol. Phosphoglycerate kinase (EC 2.7.2.3), encoded by pgk.
- H2O + D-Fructose 1,6-bisphosphate → Phosphate + D-Fructose 6-phosphate in the cytosol. Fructose-bisphosphatase (EC 3.1.3.11), encoded by glpX or fbp.
- D-Glycerate 2-phosphate ⇌ 3-Phospho-D-glycerate in the cytosol. Phosphoglycerate mutase (EC 5.4.2.1, 5.4.2.11, 5.4.2.12), encoded by gpmM or ytjC or gpmA.
- D-Glycerate 2-phosphate ⇌ H2O + Phosphoenolpyruvate in the cytosol. Enolase (EC 4.2.1.11), encoded by eno.
- H+ + Phosphoenolpyruvate + ADP → Pyruvate + ATP in the cytosol. Pyruvate kinase (EC 2.7.1.40), encoded by pykA or pykF.
- H2O + Pyruvate + ATP → 2 H+ + Phosphoenolpyruvate + Phosphate + AMP in the cytosol. Phosphoenolpyruvate synthase (EC 2.7.9.2), encoded by ppsA.
- NAD+ + Pyruvate + CoA → NADH + Acetyl-CoA + CO2 in the cytosol. Pyruvate dehydrogenase (EC 1.2.1, 1.2.1.51, 1.2.4.1), encoded by aceE and aceF and lpd.